MNXR110999: UDP-alpha-D-glucuronate:N-acetyl-alpha-D-glucosaminyl-(1->4)-beta-D-glucuronosyl-proteoglycan 4-beta-glucuronosyltransferase

Reaction: beta-D-Glucuronosyl-(1->4)-N-acetyl-alpha-D-glucosaminyl-(1->4)-beta-D-glucuronosylproteoglycan (MNXM10801) + UDP (MNXM1102128) = UDP-alpha-D-glucuronate (MNXM1104890) + N-Acetyl-alpha-D-glucosaminyl-(1->4)-beta-D-glucuronosylproteoglycan (MNXM12343)
Not balanced or not checked.
EC numbers: 2.4.1.225 (N-acetylglucosaminyl-proteoglycan 4-beta-glucuronosyltransferase)

The same reaction in each source database:
- KEGG R07335 (UDP-alpha-D-glucuronate:N-acetyl-alpha-D-glucosaminyl-(1->4)-beta-D-glucuronosyl-proteoglycan 4-beta-glucuronosyltransferase): UDP-glucuronate + N-Acetyl-alpha-D-glucosaminyl-(1->4)-beta-D-glucuronosylproteoglycan <=> UDP + beta-D-Glucuronosyl-(1->4)-N-acetyl-alpha-D-glucosaminyl-(1->4)-beta-D-glucuronosylproteoglycan
- ModelSEED rxn07240 (UDP-alpha-D-glucuronate:N-acetyl-alpha-D-glucosaminyl-(1->4)-beta-D-glucuronosyl-proteoglycan 4-beta-glucuronosyltransferase; R07335; UDP-alpha-D-glucuronate:N-acetyl-alpha-D-glucosaminyl-(1->4)-beta-D-; glucuronosyl-proteoglycan 4-beta-glucuronosyltransferase): UDPglucuronate + N-Acetyl-alpha-D-glucosaminyl-(1->4)-beta-D-glucuronosylproteoglycan = UDP + beta-D-Glucuronosyl-(1->4)-N-acetyl-alpha-D-glucosaminyl-(1->4)- beta-D-glucuronosylproteoglycan
